17beta-estradiol 3-O-(beta-D-glucuronate) + 3'-phosphoadenylyl sulfate = 17beta-estradiol 3-O-(3-sulfo-beta-D-glucuronate) + adenosine 3',5'-bisphosphate + H(+)
Rhea reaction RHEA:68696

Left side:
- 17beta-estradiol 3-O-(beta-D-glucuronate) [17β-estradiol 3-O-(β-D-glucuronide)(1−)]: CHEBI:136641; formula C24H31O8, charge -1; SMILES C[C@]12CC[C@@H]3c4ccc(O[C@@H]5O[C@H](C(=O)[O-])[C@@H](O)[C@H](O)[C@H]5O)cc4CC[C@H]3[C@@H]1CC[C@@H]2O
- 3'-phosphoadenylyl sulfate [3'-phosphonato-5'-adenylyl sulfate(4−)]: CHEBI:58339; formula C10H11N5O13P2S, charge -4; SMILES Nc1ncnc2c1ncn2[C@@H]1O[C@H](COP(=O)([O-])OS(=O)(=O)[O-])[C@@H](OP(=O)([O-])[O-])[C@H]1O
Right side:
- 17beta-estradiol 3-O-(3-sulfo-beta-D-glucuronate) [17β-estradiol 3-O-(3-sulfo-β-D-glucuronide)(2−)]: CHEBI:178093; formula C24H30O11S, charge -2; SMILES C[C@]12CC[C@@H]3c4ccc(O[C@@H]5O[C@H](C(=O)[O-])[C@@H](O)[C@H](OS(=O)(=O)[O-])[C@H]5O)cc4CC[C@H]3[C@@H]1CC[C@@H]2O
- adenosine 3',5'-bisphosphate [adenosine 3',5'-bismonophosphate(4−)]: CHEBI:58343; formula C10H11N5O10P2, charge -4; SMILES Nc1ncnc2c1ncn2[C@@H]1O[C@H](COP(=O)([O-])[O-])[C@@H](OP(=O)([O-])[O-])[C@H]1O
- H(+) [hydron]: CHEBI:15378; formula H, charge 1; SMILES [H+]
Reaction SMILES (left to right): [H][C@@]12CCC3=C(C=CC(O[C@@H]4O[C@H](C(=O)[O-])[C@@H](O)[C@H](O)[C@H]4O)=C3)[C@@]1([H])CC[C@]1(C)[C@@H](O)CC[C@@]21[H].NC1=NC=NC2=C1N=CN2[C@@H]1O[C@H](COP(=O)([O-])OS(=O)(=O)[O-])[C@@H](OP(=O)([O-])[O-])[C@H]1O>>[H][C@@]12CCC3=C(C=CC(O[C@@H]4O[C@H](C(=O)[O-])[C@@H](O)[C@H](OS(=O)(=O)[O-])[C@H]4O)=C3)[C@@]1([H])CC[C@]1(C)[C@@H](O)CC[C@@]21[H].NC1=NC=NC2=C1N=CN2[C@@H]1O[C@H](COP(=O)([O-])[O-])[C@@H](OP(=O)([O-])[O-])[C@H]1O.[H+]
Status: approved, chemically balanced.

Enzymes curated in Swiss-Prot (4 proteins, 4 organisms):
- Homo sapiens (Human): CHST10, Carbohydrate sulfotransferase 10 (O43529; physiological direction left-to-right; experimental; PMID:23269668)
- Mus musculus (Mouse): Chst10, Carbohydrate sulfotransferase 10 (Q6PGK7; physiological direction left-to-right; by similarity)
- Pongo abelii (Sumatran orangutan) (Pongo pygmaeus abelii): CHST10, Carbohydrate sulfotransferase 10 (Q5RBZ6; physiological direction left-to-right; by similarity)
- Rattus norvegicus (Rat): Chst10, Carbohydrate sulfotransferase 10 (O54702; physiological direction left-to-right; by similarity)

Literature: PMID:23269668
